Kinetic measurements of one enzymatic reaction
Arabidopsis thaliana: enzyme, STP2 (Q9LNV3). Source: A male gametophyte-specific monosaccharide transporter in Arabidopsis (PMID 10074716).
  forward direction; recombinant; pH 6, 32 °C; Km(3-O-Methyl-D-glucose) 2e-05 M

Reaction: 3-O-Methyl-D-glucose <-> 3-O-Methyl-D-glucose (SABIO-RK)